Ortholog: proprotein convertase subtilisin/kexin type 5
KEGG ortholog K08654
Symbol: PCSK5
EC: 3.4.21.-

## Functional classification
- KEGG Orthology (KO) > Brite Hierarchies > Protein families: metabolism > Peptidases and inhibitors
- KEGG Orthology (KO) > Brite Hierarchies > Protein families: genetic information processing > Chaperones and folding catalysts
- Peptidases and inhibitors > Serine peptidases > Family S8: subtilisin family
- Chaperones and folding catalysts > Intramolecular chaperones > Subtilisin family

## Genes in model organisms
- Homo sapiens (human): PCSK5
- Mus musculus (house mouse): Pcsk5
- Rattus norvegicus (rat): Pcsk5
- Danio rerio (zebrafish): pcsk5b, pcsk5a

## References
- Heng S et al. Posttranslational activation of bone morphogenetic protein 2 is mediated by proprotein convertase 6 during decidualization for pregnancy establishment. Endocrinology 151:3909-17 (2010) doi:10.1210/en.2010-0326
